Drug: Edetate dipotassium (USAN)
KEGG drug D03944
Also called: Edetate dipotassium dihydrate

[Properties]
  Formula: C10H14N2O8. 2K. 2H2O
  Exact mass: 404.0236
  Mol weight: 404.45

[Efficacy]
  Chelating agent (metal)

[Interactions]
  DDI search

[Class]
  Vitamin and mineral
  DG01692  Chelator

[Classification]
  Anatomical Therapeutic Chemical (ATC) classification > V VARIOUS > V03 ALL OTHER THERAPEUTIC PRODUCTS > V03A ALL OTHER THERAPEUTIC PRODUCTS > V03AB Antidotes > V03AB03 Edetates
  Drug groups > Vitamin and mineral > DG01692  Chelator > DG01152  Edetate

[Comment]
  ATC code: V03AB03
  Chemical structure group: DG01152
  Product (DG01152): D03943<JP/US>

[Cross-references]
  CAS: 25102-12-9
  PubChem: 47205932
  LigandBox: D03944
  NIKKAJI: J37.280C
